Decompartmentalization leads to Increase, Mitochondrial dysfunction
Key event relationship 3147, AOP-Wiki
Upstream event: Decompartmentalization
Downstream event: Increase, Mitochondrial dysfunction

Part of:
- AOP from chemical insult to cell death (AOP 205)